Protoporphyrin-IX biosynthesis in Marinomonas sp. (strain MWYL1)

Class: Porphyrin-containing compound metabolism

Sub-pathway: 5-aminolevulinate from L-glutamyl-tRNA(Glu)
Step 1 of 2: Glutamyl-tRNA reductase, gene hemA (Mmwyl1_3600), UniProt A6W1C3, EC 1.2.1.70
  (S)-4-amino-5-oxopentanoate + tRNA(Glu) + NADP(+) = L-glutamyl-tRNA(Glu) + NADPH + H(+) [RHEA:12344]
  Evidence for the pathway: by sequence model
Step 2 of 2: Glutamate-1-semialdehyde 2,1-aminomutase, gene hemL (Mmwyl1_1328), UniProt A6VUX8, EC 5.4.3.8
  (S)-4-amino-5-oxopentanoate = 5-aminolevulinate [RHEA:14265]
  Cofactors: pyridoxal 5'-phosphate
  Location: Cytoplasm
  Evidence for the pathway: by sequence model
